Candidate Homo sapiens genes, from OCR of the figure and alias matching: SAA1, TLR2, MYD88
Candidate Mus musculus genes, from OCR of the figure and alias matching: Saa1, Tlr2, Myd88

Caption: Proposed model for the role of serum amyloid A 1 (SAA1) in promoting immunosuppressive neutrophils in breast cancer. Secreted by breast cancer cells, SAA1 activates the Toll‐like receptor 2 (TLR2)/myeloid differentiation primary response 88 (MYD88) regulatory pathway in neutrophils. Activation of TLR2/MYD88 stimulates the PI3K/nuclear factor‐κB (NF‐κB) signaling pathway; however, SAA1 bound to TLR2 receptor induces neutrophil apoptosis resistance through the p38 MAPK pathway. Both effects of SAA1 on neutrophils promote the secretion of interleukin‐10 (IL‐10), arginase (Arg), and inducible nitric oxide synthase (iNOS) from neutrophils, which exert an immunosuppressive phenotype in breast cancer. Thus, there is a potential positive feedback loop between breast cancer cells and immunosuppressive neutrophils through SAA1
Paper: Serum amyloid A 1 induces suppressive neutrophils through the Toll‐like receptor 2–mediated signaling pathway to promote progression of breast cancer. Xingjian Niu, et al. Cancer Sci. 2022 Apr;113(4):1140-1153. PMC8990718, F6
Pathway figure: Serum amyloid A 1 induces suppressive neutrophils through the Toll‐like receptor 2–mediated signaling pathway to promote progression of breast cancer
